# Oxidation of Branched-Chain Fatty Acids (SMP0000030, PW000155)

Organism: Homo sapiens
Category: Metabolite Pathway / Metabolic

## Description
In the majority of organisms, fatty acid degradation occurs mostly through the beta-oxidation cycle. In plants, this cycle only happens in the peroxisome, while in mammals this cycle happens in both the peroxisomes and mitochondria. Unfortunately, traditional fatty acid oxidation does not work for branched-chain fatty acids, or fatty acids that do not have an even number of carbons, like the fatty acid phytanic acid, found in animal milk. This acid can not be oxidized through beta-oxidation, as problems arise when water is added at the branched beta-carbon. To be able to oxidize this fatty acid, the carbon is oxidized by oxygen, which removes the initial carboxyl group, which shortens the chain. Now lacking a methyl group, this chain can be beta-oxidized. Now moving to the mitochondria, there are four reactions that occur, and are repeated for each molecule of the fatty acid. Each time the cycle of these reactions is completed, the chain is relieved of two carbons, which are oxidized and are taken away by NADH and FADH2, energy carriers that collect the carbons energy. After beta-oxidation in the cycle of reactions, an acetyl-CoA unit is released and is recycled into the cycle of reactions in the mitochondria, until the chain is fully broken down into acetyl-CoA, and can enter the TCA cycle. Once in the TCA cycle, it is converted to NADH and FADH2, which in turn help move along mitochondrial ATP production. Acetyl-CoA also helps produce ketone bodies that are further converted to energy in the heart and the brain.

## Reactions and transport
1. Propionyl-CoA [Mitochondrion] + L-Carnitine [Peroxisome] <=> Coenzyme A [Peroxisome] + Propionylcarnitine [Peroxisome]; enzyme: Carnitine O-acetyltransferase (CRAT) in Peroxisome; EC 2.3.1.7
2. Transport: Propionylcarnitine [Peroxisome] => Propionylcarnitine [Cytosol]; transporter: Peroxisomal membrane protein (PEX14, PEX13)
3. Transport: Propionylcarnitine [Mitochondrial Intermembrane Space] => Propionylcarnitine [Mitochondrial Matrix]; transporter: Mitochondrial carnitine/acylcarnitine carrier protein (SLC25A20)
4. L-Carnitine [Peroxisome] + 4,8-Dimethylnonanoyl-CoA [Mitochondrion] <=> Coenzyme A [Peroxisome] + 4,8 Dimethylnonanoyl carnitine [Mitochondrion]; enzyme: Carnitine O-palmitoyltransferase 2, mitochondrial (CPT2) in Peroxisome; EC 2.3.1.21
5. Transport: 4,8 Dimethylnonanoyl carnitine [Mitochondrial Intermembrane Space] => 4,8 Dimethylnonanoyl carnitine [Mitochondrial Matrix]; transporter: Mitochondrial carnitine/acylcarnitine carrier protein (SLC25A20)
6. Transport: 4,8 Dimethylnonanoyl carnitine [Peroxisome] => 4,8 Dimethylnonanoyl carnitine [Cytosol]; transporter: Peroxisomal membrane protein (PEX14, PEX13)
7. L-Carnitine [Peroxisome] + Acetyl-CoA [Peroxisome] <=> Coenzyme A [Peroxisome] + L-Acetylcarnitine [Mitochondrion]; enzyme: Carnitine O-acetyltransferase (CRAT) in Peroxisome; EC 2.3.1.7
8. Transport: L-Acetylcarnitine [Cytosol] => L-Acetylcarnitine [Mitochondrial Matrix]; transporter: Mitochondrial carnitine/acylcarnitine carrier protein (SLC25A20)
9. Transport: L-Acetylcarnitine [Peroxisome] => L-Acetylcarnitine [Cytosol]; transporter: Peroxisomal membrane protein (PEX14, PEX13)
10. Phytanic acid + Coenzyme A + Adenosine triphosphate => Pyrophosphate + Adenosine diphosphate + Phytanoyl-CoA; enzyme: Long-chain-fatty-acid--CoA ligase 1 (ACSL1); EC 6.2.1.3; in Peroxisome Membrane
11. Transport: Phytanoyl-CoA [Peroxisome] => Phytanoyl-CoA [Cytosol]; transporter: ATP-binding cassette sub-family D (ABCD1, ABCD2)
12. Oxygen + Oxoglutaric acid + Phytanoyl-CoA => Succinic acid + Carbon dioxide + 2-Hydroxyphytanoyl-CoA; enzyme: Phytanoyl-CoA dioxygenase, peroxisomal (PHYH); EC 1.14.11.18; in Peroxisome
13. 2-Hydroxyphytanoyl-CoA => Pristanal + Formyl-CoA; enzyme: 2-hydroxyacyl-CoA lyase 1 (HACL1); EC 4.1.-.-; in Peroxisome
14. Coenzyme A + Pristanal => Pristanoyl-CoA; enzyme: Aldehyde dehydrogenase, mitochondrial (ALDH2); EC 1.2.1.3; in Mitochondrion
15. Transport: Pristanoyl-CoA [Cytoplasm] => Pristanoyl-CoA [Peroxisome]; transporter: Peroxisomal membrane protein (PEX14, PEX13)
16. Pristanic acid + Coenzyme A + Adenosine triphosphate => Pristanoyl-CoA + Pyrophosphate + Adenosine diphosphate; enzyme: Long-chain-fatty-acid--CoA ligase 1 (ACSL1); EC 6.2.1.3; in Peroxisome Membrane

## Linked pathways
Beta Oxidation via 4,8-Dimethylnonanoyl-CoA, Acetyl-CoA; Beta Oxidation via Propionyl-CoA, Pristanoyl-CoA; Beta Oxidation via Acetyl-CoA, Pristanoyl-CoA; Beta Oxidation via Pristanoyl-CoA, 4,8-Dimethylnonanoyl-CoA

## Proteins
Phytanoyl-CoA dioxygenase, peroxisomal (PHYH, O14832); Aldehyde dehydrogenase, mitochondrial (ALDH2, P05091); Carnitine O-acetyltransferase (CRAT, P43155); Carnitine O-palmitoyltransferase 2, mitochondrial (CPT2, P23786); Long-chain-fatty-acid--CoA ligase 1 (ACSL1, P33121); 2-hydroxyacyl-CoA lyase 1 (HACL1, Q9UJ83); ATP-binding cassette sub-family D member 1 (ABCD1, P33897); ATP-binding cassette sub-family D member 2 (ABCD2, Q9UBJ2); Peroxisomal membrane protein PEX13 (PEX13, Q92968); Peroxisomal membrane protein PEX14 (PEX14, O75381); Mitochondrial carnitine/acylcarnitine carrier protein (SLC25A20, O43772)

## Metabolites
2-Hydroxyphytanoyl-CoA; 4,8 Dimethylnonanoyl carnitine; 4,8-Dimethylnonanoyl-CoA; Acetyl-CoA; Adenosine diphosphate; Adenosine triphosphate; Carbon dioxide; Coenzyme A; Formyl-CoA; L-Acetylcarnitine; L-Carnitine; Oxoglutaric acid; Oxygen; Phytanic acid; Phytanoyl-CoA; Pristanal; Pristanic acid; Pristanoyl-CoA; Propionyl-CoA; Propionylcarnitine; Pyrophosphate; Succinic acid

## References
PMID 444549, PMID 15466478, PMID 10407780, PMID 10527927, PMID 10051453, PMID 8978480, PMID 17613526, PMID 1607358, PMID 8584017, PMID 14702039, PMID 8561277, PMID 3582651, PMID 3562250